Type: chemical
Organism: Homo sapiens

Targets:
- [this chemical] down-regulates the activity of HRH1 by chemical inhibition. PMID 18446005

Regulator: bepotastine
Identifier: CHEBI:71204